# SCN2B
Organism: Homo sapiens
Protein name: Sodium channel regulatory subunit beta-2

Receptors in cell-cell communication lists:
CD200R1 (Cell surface glycoprotein CD200 receptor 1): listed by Cellinker (via LIANA)
MAG (Myelin-associated glycoprotein): listed by Cellinker (via LIANA)